# Hexahomomethionine
KEGG compound C17233
Also called: L-Hexahomomethionine

[Properties]
* Formula: C11H23NO2S
* Exact mass: 233.1450
* Mol weight: 233.37

[Reactions]
* 2-Oxo-10-methylthiodecanoic acid + L-Amino acid <=> Hexahomomethionine + 2-Oxo acid (R08647, EC 2.6.1.-)
* Hexahomomethionine + 2 [Reduced NADPH---hemoprotein reductase] + 2 Oxygen <=> 9-Methylthiononanaldoxime + 2 [Oxidized NADPH---hemoprotein reductase] + CO2 + 3 H2O (R08675, EC 1.14.14.42)

[Pathways]
* 2-Oxocarboxylic acid metabolism (map01210)

[Cross-references]
* PubChem: 96023641
* ChEBI: 50714
* KNApSAcK: C00007649
* NIKKAJI: J2.806.180C
